Interactions between insulin-like growth factor-1 receptor (IGF-1R), insulin receptor (IR), and epidermal growth factor receptor (EGFR) signaling pathways
Targeting the insulin-like growth factor receptor pathway in lung cancer: problems and pitfalls. Mary Jo Fidler, et al. Ther Adv Med Oncol. 2012 Mar;4(2):51-60. PMC3296080, Figure 1

Interactions between insulin-like growth factor-1 receptor (IGF-1R), insulin receptor (IR), and epidermal growth factor receptor (EGFR) signaling pathways. IGF-2R, insulin-like growth factor-2 receptor. The various abbreviations in the diagram refer to known kinases involved in each of the pathways.

Candidate Homo sapiens genes, from OCR of the figure and alias matching: EGFR, IGF1R, IGF2R, GRB2, PTEN, PDK1, PDK2, CDH1, ELK1, BAD, MTOR
